4-mercuribenzoate
Rattus norvegicus, Comparative Toxicogenomics Database, MeSH C043407

4-mercuribenzoate affects the activity of protein:
- Pfkfb1 (PMID 6092364)

4-mercuribenzoate results in increased alkylation of protein:
- Pfkfb1 (PMID 6092364)
